RTRAF (chromosome 14 open reading frame 166)
Signalling relations curated in SPIKE. Organism: Homo sapiens.

- Interacts with: RTRAF (Y2H) [PMID 15147888]; RTRAF (Y2H) [PMID 15147888]; NIN (Y2H) [PMID 15147888, 17145710]; VCL (IP) [PMID 16189514]; YWHAZ [PMID 15161933]; DISC1 (Y2H) [PMID 17043677, 17145710]